methylprednisolone aceponate
Rattus norvegicus, Comparative Toxicogenomics Database, MeSH C078007

Effects on cell and tissue processes:
- methylprednisolone aceponate inhibits the reaction [Croton Oil results in increased endopeptidase activity], in Ear (PMID 19422381)
- methylprednisolone aceponate inhibits the reaction [Croton Oil results in increased leukocyte migration involved in inflammatory response], in Ear (PMID 19422381)
